Particulate Matter (part 23 of 42)
Mus musculus, Comparative Toxicogenomics Database, MeSH D052638

- [[Particulate Matter co-treated with Water] results in increased abundance of Metals] which results in increased expression of NFE2L2 mRNA (PMID 29335169)
- peoniflorin promotes the reaction [Particulate Matter results in increased expression of NFE2L2 protein] (PMID 38705442)
- [Vehicle Emissions results in increased abundance of Particulate Matter] which affects the expression of NFE2L2 protein (PMID 29709705)
- [Vehicle Emissions results in increased abundance of Particulate Matter] which affects the localization of NFE2L2 protein (PMID 33008094)
- [Vehicle Emissions results in increased abundance of Particulate Matter] which results in increased expression of NFE2L2 mRNA (PMID 22401859)
- [Vehicle Emissions results in increased abundance of Particulate Matter] which results in increased expression of NFE2L2 protein (PMID 22401859, 38768936)
- [Vitamin B 6 co-treated with Vitamin B 12 co-treated with Folic Acid] inhibits the reaction [[Air Pollutants results in increased abundance of Particulate Matter] which results in decreased expression of NFE2L2 protein] (PMID 37263574)
- [Air Pollutants results in increased abundance of Particulate Matter] which results in decreased expression of NFE2L3 mRNA (PMID 29883952)
- [Air Pollutants results in increased abundance of Particulate Matter] which results in increased expression of NFIC mRNA (PMID 32579111)
- [Air Pollutants results in increased abundance of Particulate Matter] which results in decreased expression of NFIL3 mRNA (PMID 32780721)
- [[Air Pollutants results in increased abundance of Particulate Matter] which co-treated with Ovalbumin] results in increased expression of NFKB1 mRNA (PMID 32846909)
- [Air Pollutants results in increased abundance of Particulate Matter] which results in decreased expression of NFKB1 mRNA (PMID 32579111)
- [Air Pollutants results in increased abundance of Particulate Matter] which results in increased expression of NFKB1 mRNA (PMID 32004873, 32579111, 34331613)
- [Air Pollutants results in increased abundance of Particulate Matter] which results in increased expression of NFKB1 protein (PMID 34331613)
- Particulate Matter results in increased expression of and results in increased activity of NFKB1 protein (PMID 35670047)
- Rosiglitazone inhibits the reaction [Particulate Matter results in increased expression of NFKB1 protein] (PMID 35670047)
- [Air Pollutants results in increased abundance of Particulate Matter] which results in increased expression of NFKB2 mRNA (PMID 20932730, 36008994)
- [Particulate Matter results in increased abundance of Nitrates] which results in increased expression of NFKB2 mRNA (PMID 35964746)
- [Air Pollutants results in increased abundance of Particulate Matter] which results in increased expression of NFKBIA mRNA (PMID 20932730, 32846909, 36008994)
- Particulate Matter results in decreased expression of and results in decreased phosphorylation of NFKBIA protein (PMID 36786954)
- SOD3 protein inhibits the reaction [Particulate Matter results in decreased expression of NFKBIA protein] (PMID 27128347)
- tempol inhibits the reaction [Particulate Matter results in decreased expression of NFKBIA protein] (PMID 27128347)
- undecan-2-one inhibits the reaction [Particulate Matter results in increased phosphorylation of NFKBIA protein] (PMID 35285579)
- [Air Pollutants results in increased abundance of Particulate Matter] which results in increased expression of NFKBIB mRNA (PMID 36008994)
- [[Air Pollutants results in increased abundance of Particulate Matter] which co-treated with Ovalbumin] results in increased expression of NFKBID mRNA (PMID 32846909)
- [Air Pollutants results in increased abundance of Particulate Matter] which results in increased expression of NFKBIE mRNA (PMID 36008994)
- [NFKBIE gene mutant form affects the susceptibility to Particulate Matter] which results in increased expression of NFKBIE mRNA (PMID 21222557, 21222557)
- [Particulate Matter results in increased abundance of Nitrates] which results in increased expression of NFKBIE mRNA (PMID 35964746)
- [Air Pollutants results in increased abundance of Particulate Matter] which results in increased expression of NFKBIZ mRNA (PMID 36008994)
- [Particulate Matter results in increased abundance of Nitrates] which results in increased expression of NFYA mRNA (PMID 35964746)
- [Particulate Matter results in increased abundance of Nitrates] which results in increased expression of NFYC mRNA (PMID 35964746)
- [Particulate Matter results in increased abundance of Nitrates] which results in increased expression of NGDN mRNA (PMID 35964746)
- [Vehicle Emissions results in increased abundance of Particulate Matter] which results in increased expression of NGF mRNA (PMID 34609516)
- [Air Pollutants results in increased abundance of Particulate Matter] which results in increased expression of NGFR mRNA (PMID 32636363)
- [Air Pollutants results in increased abundance of Particulate Matter] which results in increased expression of NGLY1 mRNA (PMID 32579111)
- [Air Pollutants results in increased abundance of Particulate Matter] which results in decreased expression of NGP mRNA (PMID 39002939)
- [lipopolysaccharide, E coli O55-B5 co-treated with Particulate Matter] results in increased expression of NGP mRNA (PMID 15522845)
- [Particulate Matter results in increased abundance of Nitrates] which results in increased expression of NGRN mRNA (PMID 35964746)
- [Air Pollutants results in increased abundance of Particulate Matter] which results in decreased expression of NHERF4 mRNA (PMID 32579111)
- [Air Pollutants results in increased abundance of Particulate Matter] which results in decreased expression of NHLH2 mRNA (PMID 32579111)
- [Air Pollutants results in increased abundance of Particulate Matter] which results in increased expression of NHLRC1 mRNA (PMID 29883952)
- [Particulate Matter results in increased abundance of Nitrates] which results in increased expression of NHP2 mRNA (PMID 35964746)
- [Particulate Matter results in increased abundance of Nitrates] which results in increased expression of NIBAN3 mRNA (PMID 35964746)
- [Air Pollutants results in increased abundance of Particulate Matter] which results in increased expression of NID1 mRNA (PMID 34356074)
- [Particulate Matter results in increased abundance of Nitrates] which results in increased expression of NIFK mRNA (PMID 35964746)
- [Air Pollutants results in increased abundance of Particulate Matter] which results in increased expression of NIM1K mRNA (PMID 32579111)
- [Particulate Matter results in increased abundance of Nitrates] which results in increased expression of NINJ1 mRNA (PMID 35964746)
- [Particulate Matter results in increased abundance of Nitrates] which results in increased expression of NIP7 mRNA (PMID 35964746)
- [Air Pollutants results in increased abundance of Particulate Matter] which results in increased expression of NIPAL3 mRNA (PMID 32579111)
- [Particulate Matter results in increased abundance of Nitrates] which results in increased expression of NIPAL3 mRNA (PMID 35964746)
- [Particulate Matter results in increased abundance of Nitrates] which results in increased expression of NIPSNAP3B mRNA (PMID 35964746)
- [Air Pollutants results in increased abundance of Particulate Matter] which results in increased expression of NISCH mRNA (PMID 32579111)
- [Air Pollutants results in increased abundance of Particulate Matter] which results in increased expression of NKAIN4 mRNA (PMID 29883952)
- [Air Pollutants results in increased abundance of Particulate Matter] which results in increased expression of NKAP mRNA (PMID 32579111)
- [Air Pollutants results in increased abundance of Particulate Matter] which results in decreased expression of NKIRAS1 mRNA (PMID 29883952)
- [Particulate Matter results in increased abundance of Nitrates] which results in increased expression of NKIRAS2 mRNA (PMID 35964746)
- [Air Pollutants results in increased abundance of Particulate Matter] which results in increased expression of NLGN2 mRNA (PMID 32579111)
- [Air Pollutants results in increased abundance of Particulate Matter] which results in decreased expression of NLK mRNA (PMID 29883952)
- [Air Pollutants results in increased abundance of Particulate Matter] which results in decreased expression of NLRP10 mRNA (PMID 36008994)
- [Air Pollutants results in increased abundance of Particulate Matter] which results in increased expression of NLRP12 mRNA (PMID 20932730)
- 4-methyl-N1-(3-phenylpropyl)benzene-1,2-diamine inhibits the reaction [Particulate Matter results in increased expression of NLRP3 protein] (PMID 31836503)
- Acetylcysteine inhibits the reaction [Particulate Matter results in increased expression of NLRP3 protein] (PMID 28814068)
- [Air Pollutants results in increased abundance of Particulate Matter] which results in increased expression of NLRP3 mRNA (PMID 34029838, 35795853, 36008994)
- [Air Pollutants results in increased abundance of Particulate Matter] which results in increased expression of NLRP3 protein (PMID 33780121, 34029838, 35795853)
- [[Air Pollutants results in increased abundance of Particulate Matter] which results in increased susceptibility to Dietary Fats] which results in increased expression of NLRP3 mRNA (PMID 37062408)
- andrographolide inhibits the reaction [[Tobacco Smoke Pollution results in increased abundance of Particulate Matter] which results in increased expression of NLRP3 protein] (PMID 37987454)
- benzyloxycarbonyltyrosyl-valyl-alanyl-aspartic acid fluoromethyl ketone inhibits the reaction [[Air Pollutants results in increased abundance of Particulate Matter] which results in increased expression of NLRP3 mRNA] (PMID 34029838)
- benzyloxycarbonyltyrosyl-valyl-alanyl-aspartic acid fluoromethyl ketone inhibits the reaction [[Air Pollutants results in increased abundance of Particulate Matter] which results in increased expression of NLRP3 protein] (PMID 34029838)
- Cytochalasin D inhibits the reaction [[Air Pollutants results in increased abundance of Particulate Matter] which results in increased expression of NLRP3 mRNA] (PMID 37062408)
- [Dietary Fats co-treated with Particulate Matter] results in increased expression of NLRP3 protein (PMID 29571893)
- diphenyleneiodonium inhibits the reaction [Glucose promotes the reaction [Particulate Matter results in increased expression of NLRP3 protein]] (PMID 37919797)
- diphenyleneiodonium inhibits the reaction [Particulate Matter results in increased expression of NLRP3 protein] (PMID 37919797)
- Glucose promotes the reaction [Particulate Matter results in increased expression of NLRP3 mRNA] (PMID 37919797)
- Glucose promotes the reaction [Particulate Matter results in increased expression of NLRP3 protein] (PMID 37919797)
- Lipopolysaccharides promotes the reaction [[Air Pollutants results in increased abundance of Particulate Matter] which results in increased expression of NLRP3 protein] (PMID 37062408)
- N-(1,2,3,5,6,7-hexahydro-S-indacen-4-ylcarbamoyl)-4-(2-hydroxy-2-propanyl)-2-furansulfonamide inhibits the reaction [Particulate Matter results in increased expression of NLRP3 protein] (PMID 32996690)
- Particulate Matter promotes the reaction [Dietary Fats results in increased expression of NLRP3 protein] (PMID 29571893)
- Particulate Matter promotes the reaction [Ovalbumin results in increased expression of NLRP3 protein] (PMID 31836503)
- peoniflorin inhibits the reaction [Particulate Matter results in increased expression of NLRP3 protein] (PMID 38705442)
- salvianolic acid B inhibits the reaction [[Air Pollutants results in increased abundance of Particulate Matter] which results in increased expression of NLRP3 mRNA] (PMID 35795853)
- salvianolic acid B inhibits the reaction [[Air Pollutants results in increased abundance of Particulate Matter] which results in increased expression of NLRP3 protein] (PMID 35795853)
- Sirolimus inhibits the reaction [Particulate Matter results in increased expression of NLRP3 protein] (PMID 38237716)
- ST2825 inhibits the reaction [[Air Pollutants results in increased abundance of Particulate Matter] which results in increased expression of NLRP3 mRNA] (PMID 35795853)
- ST2825 inhibits the reaction [[Air Pollutants results in increased abundance of Particulate Matter] which results in increased expression of NLRP3 protein] (PMID 35795853)
- TLR2 protein affects the reaction [Particulate Matter promotes the reaction [Ovalbumin results in increased expression of NLRP3 protein]] (PMID 31836503)
- TLR2 protein affects the reaction [Particulate Matter results in increased expression of NLRP3 protein] (PMID 31836503)
- [Tobacco Smoke Pollution results in increased abundance of Particulate Matter] which results in increased expression of NLRP3 protein (PMID 37987454)
- [Particulate Matter results in increased abundance of Nitrates] which results in increased expression of NLRX1 mRNA (PMID 35964746)
- [Vehicle Emissions results in increased abundance of Particulate Matter] which results in increased expression of NMB mRNA (PMID 36246901)
- [Vehicle Emissions results in increased abundance of Particulate Matter] which results in increased expression of NNAT mRNA (PMID 34429070)
- [Air Pollutants results in increased abundance of Particulate Matter] which results in decreased expression of NNMT mRNA (PMID 32780721)
- [Particulate Matter results in increased abundance of Nitrates] which results in increased expression of NOC2L mRNA (PMID 35964746)
- [Air Pollutants results in increased abundance of Particulate Matter] which results in decreased expression of NOD1 mRNA (PMID 29883952)
- [Air Pollutants results in increased abundance of Particulate Matter] which results in increased expression of NOL6 mRNA (PMID 32579111)
- [Particulate Matter results in increased abundance of Nitrates] which results in increased expression of NOL6 mRNA (PMID 35964746)
- [Air Pollutants results in increased abundance of Particulate Matter] which results in increased expression of NOL7 mRNA (PMID 32579111)
- [Particulate Matter results in increased abundance of Nitrates] which results in increased expression of NOL7 mRNA (PMID 35964746)
- [Particulate Matter results in increased abundance of Nitrates] which results in increased expression of NOL9 mRNA (PMID 35964746)
- [Particulate Matter results in increased abundance of Nitrates] which results in increased expression of NOLC1 mRNA (PMID 35964746)
- [Air Pollutants results in increased abundance of Particulate Matter] which results in increased expression of NOMO1 mRNA (PMID 32579111, 34356074)
- [Particulate Matter results in increased abundance of Nitrates] which results in increased expression of NOMO1 mRNA (PMID 35964746)
- [Particulate Matter results in increased abundance of Nitrates] which results in increased expression of NONO mRNA (PMID 35964746)
- [Particulate Matter results in increased abundance of Nitrates] which results in increased expression of NOP10 mRNA (PMID 35964746)
- [Particulate Matter results in increased abundance of Nitrates] which results in increased expression of NOP14 mRNA (PMID 35964746)
- [Particulate Matter results in increased abundance of Nitrates] which results in increased expression of NOP2 mRNA (PMID 35964746)
- [Particulate Matter results in increased abundance of Nitrates] which results in increased expression of NOP9 mRNA (PMID 35964746)
- [Particulate Matter results in increased abundance of Nitrates] which results in increased expression of NOPCHAP1 mRNA (PMID 35964746)
- [Air Pollutants results in increased abundance of Particulate Matter] which results in increased expression of NOS1 mRNA (PMID 30391838, 32780721)
- [Air Pollutants results in increased abundance of Particulate Matter] which results in increased expression of NOS1 protein (PMID 30391838)
- [Air Pollutants results in increased abundance of Particulate Matter] which results in increased expression of NOS2 mRNA (PMID 20932730, 32004873, 32579111)
- astaxanthine inhibits the reaction [[Vehicle Emissions results in increased abundance of Particulate Matter] which results in increased expression of NOS2 mRNA] (PMID 33008094)
- astaxanthine inhibits the reaction [[Vehicle Emissions results in increased abundance of Particulate Matter] which results in increased expression of NOS2 protein] (PMID 33008094)
- [Particulate Matter co-treated with Free Radicals] results in increased expression of NOS2 mRNA (PMID 38310335)
- [[Particulate Matter co-treated with Methylene Chloride] results in increased abundance of Polycyclic Aromatic Hydrocarbons] which results in increased expression of NOS2 mRNA (PMID 29335169)
- [[Particulate Matter co-treated with Water] results in increased abundance of Metals] which results in increased expression of NOS2 mRNA (PMID 29335169)
- Particulate Matter promotes the reaction [Palmitates promotes the reaction [Lipopolysaccharides results in increased expression of NOS2 mRNA]] (PMID 29864471)
- Particulate Matter promotes the reaction [Palmitates results in increased expression of NOS2 mRNA] (PMID 29864471)
- [Smoke results in increased abundance of Particulate Matter] which results in increased expression of NOS2 protein (PMID 34865172)
- [Vehicle Emissions results in increased abundance of Particulate Matter] which results in increased expression of NOS2 mRNA (PMID 33008094)
- [Vehicle Emissions results in increased abundance of Particulate Matter] which results in increased expression of NOS2 protein (PMID 33008094)
- [Air Pollutants results in increased abundance of Particulate Matter] which results in increased expression of NOS3 mRNA (PMID 32579111)
- Nickel promotes the reaction [Particulate Matter results in decreased phosphorylation of NOS3 protein] (PMID 23788629)
- [Particulate Matter co-treated with Free Radicals] results in decreased expression of NOS3 mRNA (PMID 38310335)
- [Particulate Matter co-treated with Nickel] results in decreased expression of [NOS3 protein binds to NOS3 protein] (PMID 23788629)
- [Particulate Matter co-treated with Sulfur Dioxide co-treated with Nitrogen Dioxide] results in decreased expression of NOS3 protein (PMID 30090456)
- Particulate Matter inhibits the reaction [VEGFA protein modified form results in increased phosphorylation of NOS3 protein] (PMID 22418586)
- Particulate Matter promotes the reaction [Nickel results in decreased expression of [NOS3 protein binds to NOS3 protein]] (PMID 23788629)
- [Vehicle Emissions results in increased abundance of Particulate Matter] which results in increased expression of NOS3 mRNA (PMID 36246901)
- [Air Pollutants results in increased abundance of Particulate Matter] which results in increased expression of NOSTRIN mRNA (PMID 29883952)
- [Air Pollutants results in increased abundance of Particulate Matter] which results in increased expression of NOTCH1 mRNA (PMID 32579111)
- [Air Pollutants results in increased abundance of Particulate Matter] which results in decreased expression of NOTCH4 mRNA (PMID 29883952)
- [Air Pollutants results in increased abundance of Particulate Matter] which results in increased expression of NOX1 mRNA (PMID 20932730)
- [Air Pollutants results in increased abundance of Particulate Matter] which results in increased expression of NOX4 mRNA (PMID 20932730, 35247710)
- [Air Pollutants results in increased abundance of Particulate Matter] which results in increased expression of NOX4 protein (PMID 33780121)
- Polyphenols inhibits the reaction [[Air Pollutants results in increased abundance of Particulate Matter] which results in increased expression of NOX4 mRNA] (PMID 20932730)
- TLR3 protein affects the reaction [[Air Pollutants results in increased abundance of Particulate Matter] which results in increased expression of NOX4 mRNA] (PMID 35247710)
- [Air Pollutants results in increased abundance of Particulate Matter] which results in increased expression of NOXO1 mRNA (PMID 20932730)
- [Air Pollutants results in increased abundance of Particulate Matter] which results in decreased expression of NPAS2 mRNA (PMID 32780721, 33241196)
- [Air Pollutants results in increased abundance of Particulate Matter] which results in increased expression of NPAS2 mRNA (PMID 36068749)
- [Particulate Matter results in increased abundance of Nitrates] which results in increased expression of NPEPL1 mRNA (PMID 35964746)
- [Air Pollutants results in increased abundance of Particulate Matter] which results in increased expression of NPFFR2 mRNA (PMID 29883952)
- [Air Pollutants results in increased abundance of Particulate Matter] which results in increased expression of NPHP4 mRNA (PMID 32579111)
- [Particulate Matter results in increased abundance of Nitrates] which results in increased expression of NPLOC4 mRNA (PMID 35964746)
- [Particulate Matter results in increased abundance of Nitrates] which results in increased expression of NPM3 mRNA (PMID 35964746)
- [Air Pollutants results in increased abundance of Particulate Matter] which results in increased expression of NPNT mRNA (PMID 29883952)
- [Air Pollutants results in increased abundance of Particulate Matter] which results in increased expression of NPPA mRNA (PMID 36068749)
- [Air Pollutants results in increased abundance of Particulate Matter] which results in increased expression of NPPB mRNA (PMID 32846909)
- [Vehicle Emissions results in increased abundance of Particulate Matter] which results in increased expression of NPR1 mRNA (PMID 36246901)
- [Particulate Matter results in increased abundance of Nitrates] which results in increased expression of NPTN mRNA (PMID 35964746)
- [Air Pollutants results in increased abundance of Particulate Matter] which results in increased expression of NPTX1 mRNA (PMID 32579111)
- [Air Pollutants results in increased abundance of Particulate Matter] which results in increased expression of NPTXR mRNA (PMID 32579111)
- [Vehicle Emissions results in increased abundance of Particulate Matter] which results in increased expression of NPY2R mRNA (PMID 34429070)
- [Air Pollutants results in increased abundance of Particulate Matter] which results in decreased expression of NQO1 protein (PMID 37263574)
- [Air Pollutants results in increased abundance of Particulate Matter] which results in increased expression of NQO1 mRNA (PMID 34356074)
- [[Particulate Matter co-treated with Methylene Chloride] results in increased abundance of Polycyclic Aromatic Hydrocarbons] which affects the expression of NQO1 mRNA (PMID 29335169)
- [[Particulate Matter co-treated with Water] results in increased abundance of Metals] which results in increased expression of NQO1 mRNA (PMID 29335169)
- [Vehicle Emissions results in increased abundance of Particulate Matter] which results in increased expression of NQO1 mRNA (PMID 22401859)
- [Vitamin B 6 co-treated with Vitamin B 12 co-treated with Folic Acid] inhibits the reaction [[Air Pollutants results in increased abundance of Particulate Matter] which results in decreased expression of NQO1 protein] (PMID 37263574)
- [Air Pollutants results in increased abundance of Particulate Matter] which results in increased expression of NR0B2 mRNA (PMID 34327871)
- [Air Pollutants results in increased abundance of Particulate Matter] which results in increased expression of NR1D1 mRNA (PMID 32579111)
- [Particulate Matter results in increased abundance of Nitrates] which results in increased expression of NR1H2 mRNA (PMID 35964746)
- [Air Pollutants results in increased abundance of Particulate Matter] which results in decreased expression of NR1H3 mRNA (PMID 34327871)
- [Vehicle Emissions results in increased abundance of Particulate Matter] which results in increased expression of NR1H4 mRNA (PMID 34609516)
- [Vehicle Emissions results in increased abundance of Particulate Matter] which results in increased expression of NR2F2 mRNA (PMID 34429070)
- [Air Pollutants results in increased abundance of Particulate Matter] which results in increased expression of NR3C1 mRNA (PMID 29883952)
- [Air Pollutants results in increased abundance of Particulate Matter] which results in decreased expression of NR4A1 mRNA (PMID 32780721, 39002939)
- [Vehicle Emissions results in increased abundance of Particulate Matter] which results in increased expression of NR4A1 mRNA (PMID 36246901)
- [Air Pollutants results in increased abundance of Particulate Matter] which results in decreased expression of NR4A3 mRNA (PMID 32780721, 39002939)
- [Particulate Matter results in increased abundance of Nitrates] which results in increased expression of NRAS mRNA (PMID 35964746)
- [Particulate Matter results in increased abundance of Nitrates] which results in increased expression of NRBF2 mRNA (PMID 35964746)
- [Air Pollutants results in increased abundance of Particulate Matter] which results in increased expression of NRBP1 mRNA (PMID 29883952)
- [Particulate Matter results in increased abundance of Nitrates] which results in increased expression of NRBP1 mRNA (PMID 35964746)
- [Air Pollutants results in increased abundance of Particulate Matter] which results in increased expression of NRCAM mRNA (PMID 29883952)
- [Particulate Matter results in increased abundance of Nitrates] which results in increased expression of NRF1 mRNA (PMID 35964746)
- [Air Pollutants results in increased abundance of Particulate Matter] which results in decreased expression of NRG4 mRNA (PMID 29883952)
- [Particulate Matter results in increased abundance of Nitrates] which results in increased expression of NRGN mRNA (PMID 35964746)
- [Air Pollutants results in increased abundance of Particulate Matter] which results in increased expression of NRIP2 mRNA (PMID 29883952)
- [Air Pollutants results in increased abundance of Particulate Matter] which results in decreased expression of NRM mRNA (PMID 36008994)
- [Particulate Matter results in increased abundance of Nitrates] which results in increased expression of NRM mRNA (PMID 35964746)
- [Air Pollutants results in increased abundance of Particulate Matter] which results in decreased expression of NRN1 mRNA (PMID 29883952)
- [Air Pollutants results in increased abundance of Particulate Matter] which results in increased expression of NRP2 mRNA (PMID 30682754)
- [Vehicle Emissions results in increased abundance of Particulate Matter] which results in increased expression of NRP2 mRNA (PMID 34429070)
- [Air Pollutants results in increased abundance of Particulate Matter] which results in decreased expression of NRROS mRNA (PMID 29883952)
- [Air Pollutants results in increased abundance of Particulate Matter] which results in decreased expression of NRSN2 mRNA (PMID 29883952, 39180775)
- [Air Pollutants results in increased abundance of Particulate Matter] which results in decreased expression of NRXN1 mRNA (PMID 29883952)
- [Air Pollutants results in increased abundance of Particulate Matter] which results in increased expression of NRXN2 mRNA (PMID 32579111)
- [Soot results in increased abundance of Particulate Matter] which results in increased expression of NRXN3 mRNA (PMID 37981204)
- [Air Pollutants results in increased abundance of Particulate Matter] which results in increased expression of NSA2 mRNA (PMID 32579111)
- [Air Pollutants results in increased abundance of Particulate Matter] which results in decreased expression of NSDHL mRNA (PMID 32780721)
- [Particulate Matter results in increased abundance of Nitrates] which results in increased expression of NSF mRNA (PMID 35964746)
- [Particulate Matter results in increased abundance of Nitrates] which results in increased expression of NSFL1C mRNA (PMID 35964746)
- [Air Pollutants results in increased abundance of Particulate Matter] which results in decreased expression of NSL1 mRNA (PMID 36008994)
- [Air Pollutants results in increased abundance of Particulate Matter] which results in increased expression of NSMAF mRNA (PMID 29883952)
- [Particulate Matter results in increased abundance of Nitrates] which results in increased expression of NSMCE1 mRNA (PMID 35964746)
- [Air Pollutants results in increased abundance of Particulate Matter] which results in increased expression of NSUN7 mRNA (PMID 32579111)
- [Particulate Matter results in increased abundance of Nitrates] which results in increased expression of NT5C mRNA (PMID 35964746)
- [Particulate Matter results in increased abundance of Nitrates] which results in increased expression of NT5C2 mRNA (PMID 35964746)
- [Particulate Matter results in increased abundance of Nitrates] which results in increased expression of NT5C3B mRNA (PMID 35964746)
- [Air Pollutants results in increased abundance of Particulate Matter] which results in increased expression of NT5DC3 mRNA (PMID 32579111)
- [Vehicle Emissions results in increased abundance of Particulate Matter] which affects the expression of NT5EL mRNA (PMID 36293318)
- [Particulate Matter results in increased abundance of Nitrates] which results in increased expression of NTAN1 mRNA (PMID 35964746)
- [Particulate Matter results in increased abundance of Nitrates] which results in increased expression of NTAQ1 mRNA (PMID 35964746)
- [Air Pollutants results in increased abundance of Particulate Matter] which results in decreased expression of NTN1 mRNA (PMID 39180775)
- [Vehicle Emissions results in increased abundance of Particulate Matter] which results in increased expression of NTN1 mRNA (PMID 34429070)
- [Air Pollutants results in increased abundance of Particulate Matter] which results in increased expression of NTNG1 mRNA (PMID 39180775)
- [Vehicle Emissions results in increased abundance of Particulate Matter] which results in increased expression of NTNG1 mRNA (PMID 34429070)
- [Air Pollutants results in increased abundance of Particulate Matter] which results in increased expression of NTNG2 mRNA (PMID 32579111)
